Kinetic measurements of one enzymatic reaction
Enterococcus faecalis: enzyme. Source: Lactic acid translocation: terminal step in glycolysis by Streptococcus faecalis (PMID 4205190).
  - forward direction; pH 5.5, 25 °C; Km(L-Lactate) 0.002 M, concentration(L-Lactate) 0.00025 to 0.004 M
  - forward direction; inhibited by D-Lactate; pH 5.5, 25 °C; concentration(D-Lactate) 0.01 M, Ki(D-Lactate) 0.007 M, concentration(L-Lactate) 0.00025 to 0.004 M
  - forward direction; inhibited by Pyruvate; pH 5.5, 25 °C; concentration(Pyruvate) 0.01 M, Ki(Pyruvate) 0.01 M, concentration(L-Lactate) 0.00025 to 0.004 M
Homo sapiens: enzyme, SLC16A7 (O60669). Source: Human monocarboxylate transporter 2 (MCT2) is a high affinity pyruvate transporter (PMID 9786900).
  - forward direction; tissue liver; rate law Michaelis-Menten; recombinant; 22 °C; Km(L-Lactate) 0.0065 M
Homo sapiens:
  - forward direction; rate law Michaelis-Menten; recombinant; 22 °C; Km(L-Lactate) 0.006 M
Mus musculus: enzyme, Slc16a1 (P53986). Source: The kinetics, substrate and inhibitor specificity of the lactate transporter of Ehrlich-Lettre tumour cells studied with the intracellular pH indicator BCECF (PMID 7818477).
  - forward direction; tissue Ehrlich ascites tumor cell; pH 7.4, 25 °C; Vmax 0.000345 ± 3.017e-05 M s^-1, Km(L-Lactate) 0.00454 ± 0.00027 M, concentration(L-Lactate) 0.0005 to 0.01 M, rate const. 0.00175 ± 0.0001667 s^-1
  - forward direction; tissue Ehrlich ascites tumor cell; inhibited by alpha-Cyanocinnamate; IC50(alpha-Cyanocinnamate) 0.0017 M, Vmax 0.000345 ± 3.017e-05 M s^-1, concentration(L-Lactate) 0.005 M
  - forward direction; tissue Ehrlich ascites tumor cell; inhibited by alpha-Cyano-4-hydroxycinnamate; concentration(L-Lactate) 0.005 M, IC50(alpha-Cyano-4-hydroxycinnamate) 0.0001656 ± 2.09e-05 M, Vmax 0.000345 ± 3.017e-05 M s^-1
  - forward direction; tissue Ehrlich ascites tumor cell; inhibited by alpha-Fluorocinnamate; IC50(alpha-Fluorocinnamate) 0.0007244 ± 0.000126 M, Vmax 0.000345 ± 3.017e-05 M s^-1, concentration(L-Lactate) 0.005 M
  - forward direction; tissue Ehrlich ascites tumor cell; inhibited by Phenylcinnamate; concentration(L-Lactate) 0.005 M, Vmax 0.000345 ± 3.017e-05 M s^-1, IC50(Phenylcinnamate) 6.07e-05 ± 1.08e-05 M
  - forward direction; tissue Ehrlich ascites tumor cell; inhibited by alpha-Cyano-beta-(1-phenylindol-3-yl)acrylate; Vmax 0.000345 ± 3.017e-05 M s^-1, IC50(alpha-Cyano-beta-(1-phenylindol-3-yl)acrylate) 8.1e-06 ± 5e-07 M, concentration(L-Lactate) 0.005 M
  - forward direction; tissue Ehrlich ascites tumor cell; inhibited by DIDS; IC50(4,4'-Diisothiocyanostilbene-2,2'-disulfonic acid) 0.0004341 ± 2.94e-05 M, concentration(L-Lactate) 0.005 M, Vmax 0.000345 ± 3.017e-05 M s^-1
  - forward direction; tissue Ehrlich ascites tumor cell; inhibited by 4-Acetamido-4'-isothiocyanostilbene-2,2'-disulphonic acid; IC50(4-Acetamido-4'-isothiocyanostilbene-2,2'-disulphonic acid) 0.00118 ± 0.00021 M, Vmax 0.000345 ± 3.017e-05 M s^-1, concentration(L-Lactate) 0.005 M
  - forward direction; tissue Ehrlich ascites tumor cell; inhibited by 4,4'-Dibenzamidostilbene-2,2'-disulfonate; concentration(L-Lactate) 0.005 M, concentration(4,4'-Dibenzamidostilbene-2,2'-disulfonate) 0 to 0.0004 M, Vmax 0.000345 ± 3.017e-05 M s^-1, IC50(4,4'-Dibenzamidostilbene-2,2'-disulfonate) 0.0002151 ± 2.14e-05 M
  - forward direction; tissue Ehrlich ascites tumor cell; inhibited by N,N,N',N'-Tetrabenzyl-4,4'-diaminostilbene-2,2'-disulfonate; concentration(L-Lactate) 0.005 M, IC50(N,N,N',N'-Tetrabenzyl-4,4'-diaminostilbene-2,2'-disulfonate) 6.7e-06 ± 1.3e-06 M, Vmax 0.000345 ± 3.017e-05 M s^-1
  - forward direction; tissue Ehrlich ascites tumor cell; inhibited by 4-Nitro-4'-benzamidostilbene-2,2'-disulfonate; Vmax 0.000345 ± 3.017e-05 M s^-1, concentration(L-Lactate) 0.005 M, IC50(4-Nitro-4'-benzamidostilbene-2,2'-disulfonate) 0.0003965 M
  - forward direction; tissue Ehrlich ascites tumor cell; inhibited by Phloretin; concentration(L-Lactate) 0.005 M, concentration(Phloretin) 0 to 5e-05 M, IC50(Phloretin) 5.1e-06 ± 2e-07 M, Vmax 0.000345 ± 3.017e-05 M s^-1
  - forward direction; tissue Ehrlich ascites tumor cell; inhibited by Niflumic acid; concentration(L-Lactate) 0.005 M, IC50(Niflumic acid) 6.1e-06 ± 9e-07 M, Vmax 0.000345 ± 3.017e-05 M s^-1
  - forward direction; tissue Ehrlich ascites tumor cell; inhibited by 3-Isobutyl-1-methylxanthine; concentration(L-Lactate) 0.005 M, IC50(3-Isobutyl-1-methylxanthine) 0.0002875 ± 1.98e-05 M, Vmax 0.000345 ± 3.017e-05 M s^-1
  - forward direction; tissue Ehrlich ascites tumor cell; inhibited by Mersalyl acid; IC50(Mersalyl acid) 4.99e-05 ± 2.1e-06 M, Vmax 0.000345 ± 3.017e-05 M s^-1, concentration(Mersalyl acid) 0 to 0.0003 M, concentration(L-Lactate) 0.005 M
  - forward direction; tissue Ehrlich ascites tumor cell; inhibited by p-Chloromercuribenzenesulfonate; Vmax 0.000345 ± 3.017e-05 M s^-1, concentration(L-Lactate) 0.005 M, IC50(p-Chloromercuribenzenesulfonate) 0.0001123 ± 2.27e-05 M
  - forward direction; tissue Ehrlich ascites tumor cell; inhibited by 5-Nitro-2-(3-phenylpropylamino)benzoic acid; concentration(L-Lactate) 0.005 M, IC50(5-Nitro-2-(3-phenylpropylamino)benzoic acid) 9.3e-06 ± 7e-07 M, Vmax 0.000345 ± 3.017e-05 M s^-1
  - forward direction; tissue Ehrlich ascites tumor cell; inhibited by alpha-Cyano-4-hydroxycinnamate; rate law Mixed inhibition; pH 7.4, 25 °C; Vmax 0.000345 ± 3.017e-05 M s^-1, Km(L-Lactate) 0.00454 ± 0.00027 M, Ki(alpha-Cyano-4-hydroxycinnamate) 0.0002945 ± 1.7e-05 M, Ki(alpha-Cyano-4-hydroxycinnamate) 0.0001402 ± 1.65e-05 M
  - forward direction; tissue Ehrlich ascites tumor cell; inhibited by alpha-Cyano-4-hydroxycinnamate; rate law Noncompetitive inhibition; pH 7.4, 25 °C; Ki(alpha-Cyano-4-hydroxycinnamate) 0.000211 ± 1.78e-05 M, Vmax 0.000345 ± 3.017e-05 M s^-1, Km(L-Lactate) 0.00454 ± 0.00027 M
  - forward direction; tissue Ehrlich ascites tumor cell; inhibited by 4,4'-Dibenzamidostilbene-2,2'-disulfonate; rate law Mixed inhibition; pH 7.4, 25 °C; Km(L-Lactate) 0.00454 ± 0.00027 M, Ki(4,4'-Dibenzamidostilbene-2,2'-disulfonate) 0.00134 ± 0.000681 M, Vmax 0.000345 ± 3.017e-05 M s^-1, Ki(4,4'-Dibenzamidostilbene-2,2'-disulfonate) 0.0001185 ± 1.08e-05 M
  - forward direction; tissue Ehrlich ascites tumor cell; inhibited by 4,4'-Dibenzamidostilbene-2,2'-disulfonate; rate law Competitive inhibition; pH 7.4, 25 °C; Vmax 0.000345 ± 3.017e-05 M s^-1, Ki(4,4'-Dibenzamidostilbene-2,2'-disulfonate) 9.24e-05 ± 1.06e-05 M, Km(L-Lactate) 0.00454 ± 0.00027 M
  - forward direction; tissue Ehrlich ascites tumor cell; inhibited by Phloretin; rate law Mixed inhibition; pH 7.4, 25 °C; Ki(Phloretin) 8.4e-06 ± 1.6e-06 M, Ki(Phloretin) 5.9e-06 ± 6e-07 M, Vmax 0.000345 ± 3.017e-05 M s^-1, Km(L-Lactate) 0.00454 ± 0.00027 M
  - forward direction; tissue Ehrlich ascites tumor cell; inhibited by Phloretin; rate law Noncompetitive inhibition; pH 7.4, 25 °C; Vmax 0.000345 ± 3.017e-05 M s^-1, Km(L-Lactate) 0.00454 ± 0.00027 M, Ki(Phloretin) 6.9e-06 ± 7e-07 M
  - forward direction; tissue Ehrlich ascites tumor cell; pH 7.4, 37 °C; Vmax 0.0006917 ± 3.85e-05 M s^-1, rate const. 0.008333 s^-1, Km(L-Lactate) 0.00534 ± 0.00056 M, concentration(L-Lactate) 0.0005 to 0.01 M
  - forward direction; tissue Ehrlich ascites tumor cell; pH 7.4, 36 °C; Km(L-Lactate) 0.00457 ± 0.00063 M, Vmax 0.0008533 ± 7.25e-05 M s^-1, rate const. 0.0085 s^-1, concentration(L-Lactate) 0.0005 to 0.01 M
  - forward direction; tissue Ehrlich ascites tumor cell; pH 7.4, 25 °C; rate const. 0.001833 to 0.0025 s^-1, Km(L-Lactate) 0.00417 to 0.00542 M, Vmax 0.0003783 to 0.0004533 M s^-1, concentration(L-Lactate) 0.0005 to 0.01 M
  - forward direction; tissue Ehrlich ascites tumor cell; pH 7.4, 12 °C; Vmax 7.417e-05 ± 3.333e-06 M s^-1, rate const. 0.0015 s^-1, Km(L-Lactate) 0.00275 ± 0.00028 M, concentration(L-Lactate) 0.0005 to 0.01 M
  - forward direction; tissue Ehrlich ascites tumor cell; pH 7.4, 12 °C; Vmax 2.233e-05 ± 8.333e-07 M s^-1, Km(L-Lactate) 0.00263 ± 0.00024 M, concentration(L-Lactate) 0.0005 to 0.01 M, rate const. 0.0001667 s^-1
Plasmodium falciparum: enzyme. Source: Construction and validation of a detailed kinetic model of glycolysis in Plasmodium falciparum (PMID 25693925).
  - forward direction; rate const. 8.333e-05 s^-1, Vmax 0.009967 M s^-1, Ki(Pyruvate) 0.00163 M, Kd(L-Lactate) 0.0038 M
Rattus norvegicus: enzyme, Slc16a1 (P53987). Source: The kinetics, substrate, and inhibitor specificity of the monocarboxylate (lactate) transporter of rat liver cells determined using the fluorescent intracellular pH indicator, 2',7'-bis(carboxyethyl)-5(6)-carboxyfluorescein (PMID 8557697).
  - forward direction; tissue hepatocyte; rate law Michaelis-Menten; pH 7.4, 25 °C; Km(L-Lactate) 0.0047 ± 0.00073 M, Vmax 0.0003417 ± 2.167e-05 M s^-1, concentration(L-Lactate) 0.0005 to 0.02 M
  - forward direction; tissue hepatocyte; inhibited by alpha-Cyanocinnamate; IC50(alpha-Cyanocinnamate) 0.0013 M, concentration(L-Lactate) 0.005 M, concentration(alpha-Cyanocinnamate) 0 to 0.005 M, Vmax 0.0003417 ± 2.167e-05 M s^-1
  - forward direction; tissue hepatocyte; inhibited by alpha-Cyano-4-hydroxycinnamate; Vmax 0.0003417 ± 2.167e-05 M s^-1, concentration(alpha-Cyano-4-hydroxycinnamate) 0 to 0.002 M, IC50(alpha-Cyano-4-hydroxycinnamate) 0.000373 ± 8e-06 M, concentration(L-Lactate) 0.005 M
  - forward direction; tissue hepatocyte; inhibited by alpha-Cyano-beta-(1-phenylindol-3-yl)acrylate; concentration(L-Lactate) 0.005 M, Vmax 0.0003417 ± 2.167e-05 M s^-1, IC50(alpha-Cyano-beta-(1-phenylindol-3-yl)acrylate) 4.52e-05 to 4.7e-05 M
  - forward direction; tissue hepatocyte; inhibited by DIDS; IC50(4,4'-Diisothiocyanostilbene-2,2'-disulfonic acid) 0.000529 ± 8.1e-05 M, Vmax 0.0003417 ± 2.167e-05 M s^-1, concentration(L-Lactate) 0.005 M, concentration(4,4'-Diisothiocyanostilbene-2,2'-disulfonic acid) 0 to 0.002 M
  - forward direction; tissue hepatocyte; inhibited by 4-Acetamido-4'-isothiocyanostilbene-2,2'-disulphonic acid; Vmax 0.0003417 ± 2.167e-05 M s^-1, concentration(L-Lactate) 0.005 M, IC50(4-Acetamido-4'-isothiocyanostilbene-2,2'-disulphonic acid) 0.001323 to 0.001578 M
  - forward direction; tissue hepatocyte; inhibited by 4,4'-Dibenzamidostilbene-2,2'-disulfonate; concentration(4,4'-Dibenzamidostilbene-2,2'-disulfonate) 0 to 0.0003 M, IC50(4,4'-Dibenzamidostilbene-2,2'-disulfonate) 0.000181 ± 2e-05 M, Vmax 0.0003417 ± 2.167e-05 M s^-1, concentration(L-Lactate) 0.005 M
  - forward direction; tissue hepatocyte; inhibited by Phenylpyruvate; Vmax 0.0003417 ± 2.167e-05 M s^-1, concentration(L-Lactate) 0.005 M, IC50(Phenylpyruvate) 0.00478 M
  - forward direction; tissue hepatocyte; inhibited by 4-Methyl-2-oxopentanoate; IC50(alpha-Ketoisocaproate) 0.00027 ± 2.8e-05 M, concentration(L-Lactate) 0.005 M, concentration(alpha-Ketoisocaproate) 0 to 0.005 M, Vmax 0.0003417 ± 2.167e-05 M s^-1
  - forward direction; tissue hepatocyte; inhibited by alpha-Ketovaline; Vmax 0.0003417 ± 2.167e-05 M s^-1, concentration(L-Lactate) 0.005 M, IC50(alpha-Ketoisovalerate) 0.000342 ± 4e-05 M, concentration(alpha-Ketoisovalerate) 0 to 0.005 M
  - forward direction; tissue hepatocyte; inhibited by Phloretin; concentration(L-Lactate) 0.005 M, IC50(Phloretin) 2.33e-05 ± 6.8e-06 M, concentration(Phloretin) 0 to 0.0003 M, Vmax 0.0003417 ± 2.167e-05 M s^-1
  - forward direction; tissue hepatocyte; inhibited by Niflumic acid; Vmax 0.0003417 ± 2.167e-05 M s^-1, concentration(Niflumic acid) 0 to 0.0003 M, concentration(L-Lactate) 0.005 M, IC50(Niflumic acid) 2e-05 ± 2.7e-06 M
  - forward direction; tissue hepatocyte; inhibited by 3-Isobutyl-1-methylxanthine; Vmax 0.0003417 ± 2.167e-05 M s^-1, concentration(L-Lactate) 0.005 M, IC50(3-Isobutyl-1-methylxanthine) 0.000178 to 0.000195 M
  - forward direction; tissue hepatocyte; inhibited by p-Chloromercuribenzenesulfonate; IC50(p-Chloromercuribenzenesulfonate) 0.0001 ± 2.8e-05 M, concentration(p-Chloromercuribenzenesulfonate) 0 to 0.0005 M, concentration(L-Lactate) 0.005 M, Vmax 0.0003417 ± 2.167e-05 M s^-1
  - forward direction; tissue hepatocyte; rate law Michaelis-Menten; pH 7.4, 4 °C; Km(L-Lactate) 0.00249 ± 0.00018 M
  - forward direction; tissue hepatocyte; inhibited by 4,4'-Dibenzamidostilbene-2,2'-disulfonate; Vmax 0.0003417 ± 2.167e-05 M s^-1, IC50(4,4'-Dibenzamidostilbene-2,2'-disulfonate) 7.8e-05 to 0.000131 M, concentration(L-Lactate) 0.005 M, concentration(4,4'-Dibenzamidostilbene-2,2'-disulfonate) 0 to 0.0003 M
Rhizobium leguminosarum: enzyme, mctP (Q1M7A2). Source: A monocarboxylate permease of Rhizobium leguminosarum is the first member of a new subfamily of transporters (PMID 12218032).
  - forward direction; 28 °C; Vmax 3.733e-07 ± 1.683e-08 mol s^-1 g^-1, Km(L-Lactate) 4.4e-06 ± 7e-07 M, concentration(L-Lactate) 5e-06 M
  - forward direction; 28 °C; Km(L-Lactate) 3.81e-05 ± 7.3e-06 M, Vmax 1.417e-07 ± 1.167e-08 mol s^-1 g^-1, concentration(L-Lactate) 5e-06 M

Reaction: L-Lactate <-> L-Lactate (SABIO-RK)
MetaNetX Reaction: MNXR100999
Rhea Reaction: 34987